Caption: Pathway for anthocyanin accumulation that induces the color change of FDOJ (A). Effect of phenylalanine addition on color changes in FDOJ (B). All data are presented as mean ± SEM of three replicates (n = 3 per group). (A1- A3 in the Heatmap of data analysis means the unprocessed FDOJ (green), and B1- B3 in the Heatmap of data analysis means the processed FDOJ (purple))
Paper: Integrated metabolomics analysis of pigment metabolite accumulation and color development of fresh Dendrobium officinale juice after processing. Weifeng Ni, et al. NPJ Sci Food. 2026;10(NA). PMC13199514, F4
Pathway figure: Color changes and their causes
